GABPB1 (GA binding protein transcription factor subunit beta 1)
Homo sapiens, TRRUST v2

Content: regulatory links found by sentence-based text mining and checked by hand

Targets, direction not stated (1):
- OXTR (oxytocin receptor): PMID 10218980
